Relations of Homo sapiens LRRC4C in Comparative Toxicogenomics Database, through Pathway Commons
Gene-to-gene relations here were derived automatically, often by joining two papers through a shared chemical. They need not mean that one gene acts on the other.

LRRC4C has its expression controlled by NOG [PMID 27188386].
LRRC4C is affected by 2,2',4,4'-Tetrabromodiphenyl ether [PMID 31326446]; 3,3',5,5'-tetrabromobisphenol A [PMID 31326446]; Aflatoxin B2 alpha [PMID 30157460]; Tetrachlorobisphenol A [PMID 31326446]; aflatoxin B1 [PMID 30157460]; aristolochic acid A [PMID 33212167]; benzo[a]pyrene [PMID 27901495]; bisphenol A [PMID 31601247]; carbamazepine [PMID 25979313]; decabromodiphenyl ether [PMID 31326446]; dorsomorphin [PMID 27188386]; ethylparaben [PMID 37690743]; formaldehyde [PMID 27905399]; mesotrione [PMID 34516295]; phenylmercury acetate [PMID 26272509, 27188386]; silicon dioxide [PMID 23806026, 25895662]; trichostatin A [PMID 24935251, 26272509, 27188386]; triclosan [PMID 30510588]; valproic acid [PMID 23179753, 24383497, 26272509, 27188386]; vorinostat [PMID 26272509, 27188386].